# FAM241A
Organism: Homo sapiens
Identifier: Q8N8J7
Protein name: Uncharacterized protein FAM241A

Regulation collected from pathway and interaction resources:
1. MYC (Myc proto-oncogene protein) activates FAM241A [SPIKE; PMID 17093053]
2. AR (Androgen receptor) regulates transcription of FAM241A [HTRIdb; PMID 20610535]
3. FOXP3 (Forkhead box protein P3) regulates transcription of FAM241A [HTRIdb; PMID 20554955]

Intercellular roles and location: intracellular, transmembrane, transmembrane predicted